Nucleotide-sugar metabolism in Shigella flexneri

Class: Carbohydrate metabolism

Member: UTP--glucose-1-phosphate uridylyltransferase, gene galF (SF2105), UniProt P37776, EC 2.7.7.9
  alpha-D-glucose 1-phosphate + UTP + H(+) = UDP-alpha-D-glucose + diphosphate [RHEA:19889]
